Pathway figure: Wheat transcriptome profiling reveals abscisic and gibberellic acid treatments regulate early-stage phytohormone defense signaling, cell wall fortification, and metabolic switches following Fusarium graminearum-challenge
Paper: Wheat transcriptome profiling reveals abscisic and gibberellic acid treatments regulate early-stage phytohormone defense signaling, cell wall fortification, and metabolic switches following Fusarium graminearum-challenge. Leann M. Buhrow, et al. BMC Genomics. 2021;22:798. PMC8571860, F6
Possible Homo sapiens genes, matched automatically to the figure's text: HMGCR, 108348016, BAK1, BIN2

Caption: Effect of Fg infection on expression of other (non-classical defense) ‘Fielder’ phytohormone biosynthesis and signaling pathway genes. Chemical structures are shown for (1) indole acetic acid, (2) isopentenyl diphosphate (3) farnesyl diphosphate (4) geranylgeranyl diphosphate (5) abscisic acid (6) trans-zeatin (7) brassinolide and (8) giberellin (GA3). Compound acronyms are highlighted in yellow. ‘Fielder’ gene acronyms are represented as up-regulated (red; log2FC > 1.5) and down-regulated (blue; log2FC < − 1.5), respectively (adj p < 0.01) compared to mock treatment. Annotations were based on BlastP analysis selecting for transcripts with > 50% sequence identity to known phytohormone signaling pathway members as annotated in the KEGG database. See Additional file , Tabs S2 and S3 for detailed expression data
